MNXR183933: reaction in the MetaNetX namespace

Reaction: Reduced flavin + O2 + 2alpha-hydroxytaxusin = Flavin + 2alpha,7beta-dihydroxytaxusin + H2O
Not balanced or not checked.
Compounds:
- Reduced flavin (MNXM728242; seedM:cpd21035), C12H11N4O2*, charge 0, SMILES [*]N1C2=CC(C)=C(C)C=C2NC2C(=O)NC(=O)N=C21
- O2 (MNXM735438; chebi:15379), O2, charge 0, SMILES O=O
- 2alpha-hydroxytaxusin (MNXM97388; chebi:190505), C28H40O9, charge 0, SMILES C=C1[C@@H](OC(C)=O)CC[C@@]2(C)[C@@H](OC(C)=O)[C@H](OC(C)=O)C3=C(C)[C@@H](OC(C)=O)C[C@@H]([C@@H](O)[C@H]12)C3(C)C
- Flavin (MNXM729101; seedM:cpd11630), C12H9N4O2*, charge 0, SMILES [*]N1C2=CC(C)=C(C)C=C2N=C2C(=O)NC(=O)N=C21
- 2alpha,7beta-dihydroxytaxusin (MNXM97387; chebi:190506), C28H40O10, charge 0, SMILES C=C1[C@@H](OC(C)=O)C[C@H](O)[C@@]2(C)[C@@H](OC(C)=O)[C@H](OC(C)=O)C3=C(C)[C@@H](OC(C)=O)C[C@@H]([C@@H](O)[C@H]12)C3(C)C
- H2O (WATER; mnx:WATER), H2O, charge 0, SMILES [H]O[H]
EC numbers: 1.14.13.147 (Transferred entry: 1.14.14.182)

The same reaction in each source database:
- ModelSEED rxn41246: O2 + Reduced flavin + 2alpha-hydroxytaxusin = H2O + H+ + Flavin + 2alpha, 7beta-dihydroxytaxusin
